# ribosome-associated protein
KEGG ortholog K14761
Symbol: rlbA, ybcJ

Functional classification:
KEGG Orthology (KO) > Brite Hierarchies > Protein families: genetic information processing > Ribosome biogenesis
Ribosome biogenesis > Prokaryotic type > Other maturation factors

Genes in model organisms:
Escherichia coli K-12 MG1655: ybcJ
Bacillus subtilis subsp. subtilis 168: yaaA

Cross-references:
COG: COG2501

References:
Volpon L et al. The solution structure of YbcJ from Escherichia coli reveals a recently discovered alphaL motif involved in RNA binding. J Bacteriol 185:4204-10 (2003) doi:10.1128/JB.185.14.4204-4210.2003
Suzuki S et al. Enhanced expression of Bacillus subtilis yaaA can restore both the growth and the sporulation defects caused by mutation of rplB, encoding ribosomal protein L2. Microbiology (Reading) 160:1040-1053 (2014) doi:10.1099/mic.0.076463-0
